Herrgård2008_MetabolicNetwork_Yeast (BioModels MODEL0072364382): Glycine and Serine Metabolism
Organism: Saccharomyces cerevisiae
20 reactions.

reaction | equation | compartment | EC | gene rule | PMID
Alanine glyoxylate aminotransferase | L-Alanine + Glyoxylate <=> Glycine + Pyruvate | cytoplasm | 2.6.1.44 | - | -
glycine hydroxymethyltransferase | L-Serine + 5,6,7,8-Tetrahydrofolate <=> Glycine + H2O + 5,10-Methylenetetrahydrofolate | cytoplasm | 2.1.2.1 | - | 8852837
L-serine deaminase | L-Serine <=> Ammonium + Pyruvate | cytoplasm | 4.3.1.17 | - | 2194168
glycine hydroxymethyltransferase,, mitochondrial | L-Serine + 5,6,7,8-Tetrahydrofolate <=> Glycine + H2O + 5,10-Methylenetetrahydrofolate | mitochondrion | 2.1.2.1 | - | 8852837
glycine-cleavage complex (lipoamide), mitochondrial | Glycine + H+ + Lipoamide <=> S-aminomethyldihydrolipoamide + CO2 | mitochondrion | 1.4.4.2 | - | -
glycine-cleavage system (lipoamide), mitochondrial | S-aminomethyldihydrolipoamide + 5,6,7,8-Tetrahydrofolate <=> Dihydrolipoamide + 5,10-Methylenetetrahydrofolate + Ammonium | mitochondrion | 1.4.4.2 | - | -
glycine-cleavage complex (lipoamide), mitochondrial | Dihydrolipoamide + NAD+ <=> H+ + Lipoamide + NADH | mitochondrion | 1.4.4.2 | - | -
glycine-cleavage complex (lipoylprotein), mitochondrial | S-Aminomethyldihydrolipoylprotein + 5,6,7,8-Tetrahydrofolate <=> Dihydrolipolprotein + 5,10-Methylenetetrahydrofolate + Ammonium | mitochondrion | 1.4.4.2 | - | -
glycine-cleavage complex (lipoylprotein), mitochondrial | Dihydrolipolprotein + NAD+ <=> H+ + Lipoylprotein + NADH | mitochondrion | 1.4.4.2 | - | -
glycine-cleavage complex (lipoylprotein), mitochondrial | Glycine + H+ + Lipoylprotein <=> S-Aminomethyldihydrolipoylprotein + CO2 | mitochondrion | 1.4.4.2 | - | -
glycine cleavage system, mitochondrial | Glycine + NAD+ + 5,6,7,8-Tetrahydrofolate <=> CO2 + 5,10-Methylenetetrahydrofolate + NADH + Ammonium | mitochondrion | 1.4.4.2 | - | -
homoserine dehydrogenase (NADH) | L-Aspartate 4-semialdehyde + H+ + NADH <=> L-Homoserine + NAD+ | cytoplasm | 1.1.1.3 | - | 8500624
homoserine dehydrogenase (NADP) | L-Aspartate 4-semialdehyde + H+ + NADPH <=> L-Homoserine + NADP+ | cytoplasm | 1.1.1.3 | - | 8500624
homoserine kinase | ATP + L-Homoserine <=> ADP + H+ + O-Phospho-L-homoserine | cytoplasm | 2.7.1.39 | - | 8973190
phosphoglycerate dehydrogenase | 3-Phospho-D-glycerate + NAD+ <=> 3-Phosphohydroxypyruvate + H+ + NADH | cytoplasm | 1.1.1.95 | - | 12525494
phosphoserine transaminase | 3-Phosphohydroxypyruvate + L-Glutamate <=> 2-Oxoglutarate + O-Phospho-L-serine | cytoplasm | 2.6.1.52 | - | 8017107
phosphoserine phosphatase (L-serine) | H2O + O-Phospho-L-serine <=> Phosphate + L-Serine | cytoplasm | 3.1.3.3 | - | 1326413
cystathionine beta-synthase | L-Homocysteine + L-Serine <=> L-Cystathionine + H2O | cytoplasm | 4.2.1.22 | - | 10766767
L-serine dehydrogenase | NADP+ + L-Serine <=> 2-Aminomalonate semialdehyde + H+ + NADPH | cytoplasm | - | - | 12535615
phosphoglycerate dehydrogenase | 3-Phospho-D-glycerate + NAD+ <=> 3-Phosphohydroxypyruvate + H+ + NADH | cytoplasm | 1.1.1.95 | - | 12525494